Organism: Homo sapiens
Source: CollecTRI2
Regulator class: DNA-binding transcription factor
Content: signed links from curated resources and from text mining of abstracts (ExTRI2); counts in brackets are statements of an increase or a decrease

Activated targets (119):
- ABCA3 (ATP binding cassette subfamily A member 3): ExTRI2, TFactS (2 up, 0 down); PMID 17890326
- ABCG2 (ATP binding cassette subfamily G member 2 (JR blood group)): ExTRI2; PMID 34296805
- ABCG5 (ATP binding cassette subfamily G member 5): ExTRI2; PMID 17403900
- ACE2 (angiotensin converting enzyme 2): ExTRI2 (2 up, 0 down); PMID 35469023, 37608279
- ACTA1 (actin alpha 1, skeletal muscle): ExTRI2 (3 up, 0 down); PMID 17626241, 19597127
- ACTA2 (actin alpha 2, smooth muscle): ExTRI2, NTNU Curated; PMID 17626241, 10189352
- ADAM33 (ADAM metallopeptidase domain 33): ExTRI2; PMID 27289030
- ADAM8 (ADAM metallopeptidase domain 8): ExTRI2; PMID 27289030
- ALDOB (aldolase, fructose-bisphosphate B): ExTRI2; PMID 29706565
- AMIGO2 (adhesion molecule with Ig like domain 2): ExTRI2; PMID 34296805
- AQP5 (aquaporin 5): ExTRI2 (13 up, 0 down); PMID 18768929, 28615712, 11959831
- BAX (BCL2 associated X, apoptosis regulator): ExTRI2; PMID 22776205
- BMP2 (bone morphogenetic protein 2): ExTRI2 (2 up, 0 down); PMID 22855527, 33170442, 16110260
- BMP4 (bone morphogenetic protein 4): ExTRI2; PMID 24952462, 26395571, 22504665
- BMPR2 (bone morphogenetic protein receptor type 2): ExTRI2 (2 up, 0 down); PMID 32692930
- CALR (calreticulin): ExTRI2, NTNU Curated (4 up, 0 down); PMID 18303859, 16546685
- CDKN1A (cyclin dependent kinase inhibitor 1A): ExTRI2 (9 up, 0 down); PMID 9593712, 32596145, 16580634, 11029406
- CDKN1B (cyclin dependent kinase inhibitor 1B): ExTRI2; PMID 30879402
- CDKN2A (cyclin dependent kinase inhibitor 2A): ExTRI2 (2 up, 0 down); PMID 28617435
- CDX2 (caudal type homeobox 2): ExTRI2, GEREDB, NTNU Curated; PMID 18655789, 22986531, 24317510
- CLDN11 (claudin 11): Pavlidis2021; PMID 17226765
- CMPK2 (cytidine/uridine monophosphate kinase 2): ExTRI2; PMID 37339559
- COL3A1 (collagen type III alpha 1 chain): ExTRI2; PMID 32757451
- COL5A1 (collagen type V alpha 1 chain): ExTRI2 (3 up, 0 down); PMID 36856154
- CS (citrate synthase): ExTRI2; PMID 22100307
- CTNNB1 (catenin beta 1): ExTRI2; PMID 37656269, 33833529
- CYP17A1 (cytochrome P450 family 17 subfamily A member 1): ExTRI2, TRRUST, SIGNOR, GEREDB, DoRothEA_A (8 up, 0 down); PMID 15284005, 14988427, 18832096, 19497978, 19007851, 22155568, 37445796, 12959982 and 1 more
- CYP19A1 (cytochrome P450 family 19 subfamily A member 1): ExTRI2; PMID 29402198
- DAB2 (DAB adaptor protein 2): ExTRI2, TRRUST, GEREDB (8 up, 1 down); PMID 16024609, 10779506
- EDARADD (EDAR associated via death domain): ExTRI2; PMID 27908934
- EDN1 (endothelin 1): ExTRI2 (2 up, 0 down); PMID 15591218, 23583651, 33443158
- EHF (ETS homologous factor): ExTRI2; PMID 30224759
- FABP1 (fatty acid binding protein 1): ExTRI2; PMID 14715527
- FASLG (Fas ligand): ExTRI2 (4 up, 0 down); PMID 23806367, 19628789
- FN1 (fibronectin 1): ExTRI2 (2 up, 0 down); PMID 35088888
- FOXL2 (forkhead box L2): ExTRI2; PMID 24899573
- FRK (fyn related Src family tyrosine kinase): ExTRI2; PMID 33277858
- FSHR (follicle stimulating hormone receptor): ExTRI2; PMID 22434075
- FZD2 (frizzled class receptor 2): ExTRI2, NTNU Curated; PMID 24661562, 18536717
- FZD5 (frizzled class receptor 5): ExTRI2; PMID 18536717
- GATA4 (GATA binding protein 4): ExTRI2, GEREDB (6 up, 0 down); PMID 14988427, 21878320, 9832509, 33054971, 20925113
- GLUL (glutamate-ammonia ligase): ExTRI2; PMID 33173435
- HAMP (hepcidin antimicrobial peptide): ExTRI2; PMID 24179092, 21971825
- HNF4A (hepatocyte nuclear factor 4 alpha): ExTRI2, TFactS, GEREDB (6 up, 0 down); PMID 20100814, 11585914, 9832509, 32332020, 25053715, 16110260
- HSD3B2 (hydroxy-delta-5-steroid dehydrogenase, 3 beta- and steroid delta-isomerase 2): GEREDB; PMID 15928316
- ICAM1 (intercellular adhesion molecule 1): ExTRI2; PMID 20864106, 22182512
- ID2 (inhibitor of DNA binding 2): ExTRI2; PMID 25613430
- IGF1 (insulin like growth factor 1): ExTRI2 (5 up, 0 down); PMID 20739664, 34582317, 24064357
- IHH (Indian hedgehog signaling molecule): ExTRI2; PMID 18405344, 29119099, 16110260
- IL10 (interleukin 10): ExTRI2; PMID 32484988
- INHA (inhibin subunit alpha): ExTRI2, NTNU Curated (2 up, 0 down); PMID 12533404, 16893604, 23866946, 24064357
- INS (insulin): ExTRI2; PMID 29263149
- IRX3 (iroquois homeobox 3): ExTRI2; PMID 24899573
- ITIH5 (inter-alpha-trypsin inhibitor heavy chain 5): ExTRI2; PMID 34446696
- KDM6A (lysine demethylase 6A): ExTRI2 (3 up, 0 down); PMID 37692474
- LCT (lactase): ExTRI2, TFactS (3 up, 0 down); PMID 10099, 9486185
- LDHA (lactate dehydrogenase A): ExTRI2; PMID 33173435
- LGR5 (leucine rich repeat containing G protein-coupled receptor 5): ExTRI2 (4 up, 0 down); PMID 24452072, 24952462, 18191120, 26387746
- LYPD1 (LY6/PLAUR domain containing 1): ExTRI2; PMID 37251737
- MAFK (MAF bZIP transcription factor K): TFactS
- MECOM (MDS1 and EVI1 complex locus): ExTRI2; PMID 33003409
- MEF2C (myocyte enhancer factor 2C): ExTRI2; PMID 16847256
- MIR193B (microRNA 193b): ExTRI2; PMID 37059928
- MIR215 (microRNA 215): ExTRI2; PMID 35615585
- MIR520B (microRNA 520b): ExTRI2; PMID 30674866, 35296650
- MMP2 (matrix metallopeptidase 2): ExTRI2; PMID 27289030
- MMP9 (matrix metallopeptidase 9): ExTRI2 (2 up, 0 down); PMID 34761584, 29567669, 27289030, 33573006
- MUC1 (mucin 1, cell surface associated): ExTRI2; PMID 33060563
- MUC5B (mucin 5B, oligomeric mucus/gel-forming): ExTRI2, NTNU Curated (2 up, 0 down); PMID 21126317
- MYD88 (MYD88 innate immune signal transduction adaptor): ExTRI2; PMID 27289030
- MYH11 (myosin heavy chain 11): ExTRI2 (6 up, 1 down); PMID 10851229, 11889139, 16293227, 18671946, 10189352
- MYOCD (myocardin): ExTRI2 (2 up, 0 down); PMID 35905011
- NKX2-1 (NK2 homeobox 1): ExTRI2, GEREDB (2 up, 0 down); PMID 9915795, 11733512
- NKX2-5 (NK2 homeobox 5): ExTRI2, GEREDB (2 up, 0 down); PMID 16137232
- NLRP3 (NLR family pyrin domain containing 3): ExTRI2; PMID 37531826, 37339559
- NOX4 (NADPH oxidase 4): ExTRI2 (2 up, 0 down); PMID 28152080
- NPPA (natriuretic peptide A): ExTRI2, NTNU Curated (3 up, 0 down); PMID 10330176, 24662306, 16199874
- NPPB (natriuretic peptide B): ExTRI2; PMID 10330176
- NR5A2 (nuclear receptor subfamily 5 group A member 2): ExTRI2 (2 up, 0 down); PMID 32037723
- PCAT1 (prostate cancer associated transcript 1): ExTRI2 (2 up, 0 down); PMID 33277858
- PDGFRA (platelet derived growth factor receptor alpha): ExTRI2, GEREDB (2 up, 0 down); PMID 20826533
- PDX1 (pancreatic and duodenal homeobox 1): ExTRI2; PMID 33054971, 29263149, 23006325
- PKM (pyruvate kinase M1/2): ExTRI2; PMID 30834518, 33173435
- PLXNA2 (plexin A2): ExTRI2, SIGNOR (3 up, 0 down); PMID 19666519
- POU5F1 (POU class 5 homeobox 1): ExTRI2; PMID 26109048
- PPP1R14A (protein phosphatase 1 regulatory inhibitor subunit 14A): ExTRI2, NTNU Curated (9 up, 0 down); PMID 23275439, 25031021
- PRL (prolactin): ExTRI2; PMID 26510866
- REG4 (regenerating family member 4): ExTRI2 (3 up, 0 down); PMID 26387746
- RGS4 (regulator of G protein signaling 4): ExTRI2; PMID 27746176
- SEMA3C (semaphorin 3C): ExTRI2, SIGNOR (3 up, 0 down); PMID 19666519
- SFTPC (surfactant protein C): ExTRI2 (3 up, 0 down); PMID 11733512, 11429286
- SLC2A4 (solute carrier family 2 member 4): ExTRI2, NTNU Curated (2 up, 0 down); PMID 22100307
- SLC8A1 (solute carrier family 8 member A1): ExTRI2 (3 up, 0 down); PMID 33001357, 25613430
- SMN1 (survival of motor neuron 1, telomeric): ExTRI2; PMID 17626241
- SNAI2 (snail family transcriptional repressor 2): ExTRI2 (2 up, 0 down); PMID 26505174
- SOX2 (SRY-box transcription factor 2): ExTRI2; PMID 26109048
- STAR (steroidogenic acute regulatory protein): ExTRI2 (7 up, 2 down); PMID 18653717, 31178965, 12533404, 12959982, 25668066
- SULT2A1 (sulfotransferase family 2A member 1): ExTRI2, TRRUST (5 up, 0 down); PMID 15388788, 19497978, 12959982
- TAGLN (transgelin): ExTRI2, NTNU Curated; PMID 15550397
- TBX1 (T-box transcription factor 1): ExTRI2 (4 up, 0 down); PMID 34332615
- TBX3 (T-box transcription factor 3): ExTRI2 (2 up, 0 down); PMID 21189255, 33443158
- TFF1 (trefoil factor 1): ExTRI2; PMID 10684977
- TFF2 (trefoil factor 2): ExTRI2 (2 up, 0 down); PMID 10684977
- TFF3 (trefoil factor 3): NTNU Curated; PMID 10684977
- TLR2 (toll like receptor 2): ExTRI2; PMID 27289030
- TNFRSF9 (TNF receptor superfamily member 9): ExTRI2; PMID 30194255
- TNFSF9 (TNF superfamily member 9): ExTRI2; PMID 30194255
- TNNC1 (troponin C1, slow skeletal and cardiac type): ExTRI2; PMID 8660897
- TNNI3 (troponin I3, cardiac type): ExTRI2; PMID 9738004
- TP53 (tumor protein p53): ExTRI2 (3 up, 1 down); PMID 32596145, 24887481, 28617435
- TSPAN8 (tetraspanin 8): ExTRI2 (3 up, 0 down); PMID 32698071
- TTF1 (transcription termination factor 1): ExTRI2, NTNU Curated (5 up, 0 down); PMID 9915795, 11733512, 19037882
- VCAM1 (vascular cell adhesion molecule 1): ExTRI2, GEREDB, NTNU Curated (12 up, 1 down); PMID 11397697, 19627149, 22182512, 30462552, 33274004, 25501808, 23085565, 22898620 and 3 more
- VEGFA (vascular endothelial growth factor A): ExTRI2, GEREDB (4 up, 0 down); PMID 17463088, 19501129, 31322171
- VWF (von Willebrand factor): ExTRI2, TRRUST, NTNU Curated (2 up, 1 down); PMID 12511565, 30665023
- WNT2 (Wnt family member 2): ExTRI2; PMID 16621466
- WNT6 (Wnt family member 6): ExTRI2, NTNU Curated (5 up, 0 down); PMID 22607194, 29119099
- WNT7B (Wnt family member 7B): ExTRI2, Pavlidis2021 (5 up, 0 down); PMID 11914369, 17270562
- WNT8B (Wnt family member 8B): ExTRI2; PMID 17390031

Repressed targets (48):
- WDR77 (WD repeat domain 77): ExTRI2 (1 up, 1 down); PMID 27274086
- MYLK (myosin light chain kinase): ExTRI2, NTNU Curated, Pavlidis2021 (0 up, 9 down); PMID 15550397, 16407417
- TUG1 (taurine up-regulated 1): ExTRI2 (0 up, 2 down); PMID 31809214
- ALOX15 (arachidonate 15-lipoxygenase): ExTRI2, GEREDB (2 up, 8 down); PMID 11861401, 17167069, 19752603
- GATA5 (GATA binding protein 5): ExTRI2; PMID 21048850
- SPDEF (SAM pointed domain containing ETS transcription factor): ExTRI2 (0 up, 4 down); PMID 24472151
- SFTPA1 (surfactant protein A1): ExTRI2 (3 up, 1 down); PMID 10625644
- VEGFC (vascular endothelial growth factor C): ExTRI2; PMID 32103545
- HOPX (HOP homeobox): ExTRI2 (0 up, 2 down); PMID 16510470
- MIR421 (microRNA 421): ExTRI2 (0 up, 3 down); PMID 31632058
- GLI1 (GLI family zinc finger 1): ExTRI2; PMID 24415953
- IGFBP4 (insulin like growth factor binding protein 4): ExTRI2 (0 up, 2 down); PMID 20739664
- MAP3K4 (mitogen-activated protein kinase kinase kinase 4): ExTRI2 (0 up, 3 down); PMID 31404324
- TGFB1 (transforming growth factor beta 1): ExTRI2, NTNU Curated (1 up, 3 down); PMID 21127043, 27289030
- VIM (vimentin): ExTRI2; PMID 36265396
- CYP11A1 (cytochrome P450 family 11 subfamily A member 1): ExTRI2, TRRUST, SIGNOR, GEREDB (3 up, 2 down); PMID 15284005, 18653717, 19497978, 25668066, 12959982
- DKK3 (dickkopf Wnt signaling pathway inhibitor 3): ExTRI2 (1 up, 1 down); PMID 33013201
- HDC (histidine decarboxylase): ExTRI2, TFactS, GEREDB (0 up, 4 down); PMID 20100814, 18547288, 12031502
- SOX12 (SRY-box transcription factor 12): ExTRI2 (0 up, 4 down); PMID 34029572
- ESRRB (estrogen related receptor beta): ExTRI2; PMID 26109048
- ISL1 (ISL LIM homeobox 1): ExTRI2 (0 up, 3 down); PMID 29197504
- MIR100HG (mir-100-let-7a-2-mir-125b-1 cluster host gene): ExTRI2; PMID 29035371
- DKK1 (dickkopf Wnt signaling pathway inhibitor 1): ExTRI2, TRRUST, NTNU Curated (0 up, 3 down); PMID 21811562
- TNC (tenascin C): ExTRI2, NTNU Curated (0 up, 5 down); PMID 18177748
- TGFB2 (transforming growth factor beta 2): ExTRI2; PMID 21127043
- BMP1 (bone morphogenetic protein 1): ExTRI2; PMID 24952462
- NOX1 (NADPH oxidase 1): ExTRI2, NTNU Curated (6 up, 2 down); PMID 18454176, 21118843, 28152080
- SHH (sonic hedgehog signaling molecule): ExTRI2 (0 up, 9 down); PMID 31442607, 27352137, 24415953, 26932670
- DDIT3 (DNA damage inducible transcript 3): ExTRI2; PMID 24284823
- IGFBP2 (insulin like growth factor binding protein 2): ExTRI2; PMID 20739664
- GATA2 (GATA binding protein 2): ExTRI2; PMID 24603652
- ATG7 (autophagy related 7): ExTRI2 (0 up, 3 down); PMID 37059928
- TPM1 (tropomyosin 1): ExTRI2; PMID 21048850
- MYCN (MYCN proto-oncogene, bHLH transcription factor): ExTRI2; PMID 37423592
- CA1 (carbonic anhydrase 1): ExTRI2; PMID 25495347
- CREB1 (cAMP responsive element binding protein 1): ExTRI2 (0 up, 2 down); PMID 30674866
- CAV1 (caveolin 1): ExTRI2, TRRUST (0 up, 12 down); PMID 21514437, 27289030, 30707892, 28542204, 36918760
- CCNA2 (cyclin A2): ExTRI2 (0 up, 5 down); PMID 11029406
- PLAU (plasminogen activator, urokinase): ExTRI2, TRRUST, GEREDB, NTNU Curated (5 up, 2 down); PMID 15231498, 21076612
- HSD3B1 (hydroxy-delta-5-steroid dehydrogenase, 3 beta- and steroid delta-isomerase 1): ExTRI2 (1 up, 1 down); PMID 24531914, 25668066
- FOXP1 (forkhead box P1): ExTRI2; PMID 33252174
- CAV2 (caveolin 2): ExTRI2 (0 up, 3 down); PMID 28542204, 30707892
- CAV3 (caveolin 3): ExTRI2 (0 up, 2 down); PMID 30707892
- SMAD2 (SMAD family member 2): ExTRI2; PMID 21127043
- NANOG (Nanog homeobox): ExTRI2, GEREDB (0 up, 2 down); PMID 16923129, 26109048, 18941526
- CDH1 (cadherin 1): ExTRI2, GEREDB; PMID 19597127
- EGFR (epidermal growth factor receptor): ExTRI2; PMID 25596178
- IGFBP5 (insulin like growth factor binding protein 5): ExTRI2 (1 up, 1 down); PMID 20739664

Targets with no sign in the literature, given a positive sign by the database's default rules (36):
- ABCB1 (ATP binding cassette subfamily B member 1): ExTRI2; PMID 25667220
- ANXA10 (annexin A10): ExTRI2; PMID 36265396
- APOA1 (apolipoprotein A1): HTRI, TRRUST, DoRothEA_A; PMID 14659877
- ASPA (aspartoacylase): ExTRI2; PMID 25024137
- BHLHA15 (basic helix-loop-helix family member a15): ExTRI2; PMID 23002247
- CCL5 (C-C motif chemokine ligand 5): ExTRI2; PMID 37339559
- CLDN6 (claudin 6): ExTRI2; PMID 24970044
- CLMP (CXADR like cell adhesion molecule): ExTRI2; PMID 17620326
- CX3CL1 (C-X3-C motif chemokine ligand 1): ExTRI2, NTNU Curated; PMID 23583651
- CYB5A (cytochrome b5 type A): ExTRI2, NTNU Curated; PMID 15831526
- DHH (desert hedgehog signaling molecule): ExTRI2; PMID 31949236
- GNRH1 (gonadotropin releasing hormone 1): ExTRI2; PMID 18259093
- GPR34 (G protein-coupled receptor 34): ExTRI2; PMID 18191120
- HAND2 (heart and neural crest derivatives expressed 2): ExTRI2; PMID 33054971
- HES1 (hes family bHLH transcription factor 1): ExTRI2; PMID 24317510
- KDR (kinase insert domain receptor): ExTRI2; PMID 33054971
- KRAS (KRas proto-oncogene, GTPase): ExTRI2; PMID 16271038
- LAMA5 (laminin subunit alpha 5): ExTRI2; PMID 21682884
- MAP2K4 (mitogen-activated protein kinase kinase 4): ExTRI2; PMID 31404324
- MYC (MYC proto-oncogene, bHLH transcription factor): ExTRI2; PMID 24317510
- NOS3 (nitric oxide synthase 3): ExTRI2; PMID 23583651
- PAPPA (pappalysin 1): ExTRI2; PMID 24064357
- PCNA (proliferating cell nuclear antigen): ExTRI2; PMID 10189352
- POSTN (periostin): ExTRI2; PMID 29339785
- PTGIS (prostaglandin I2 synthase): ExTRI2; PMID 32484988
- PTGS2 (prostaglandin-endoperoxide synthase 2): ExTRI2; PMID 29339785
- RARB (retinoic acid receptor beta): ExTRI2; PMID 24317510
- RBPJL (recombination signal binding protein for immunoglobulin kappa J region like): ExTRI2; PMID 23002247
- RHOB (ras homolog family member B): ExTRI2; PMID 23583651
- RPSA (ribosomal protein SA): ExTRI2; PMID 23313142
- SERPINE1 (serpin family E member 1): ExTRI2, NTNU Curated; PMID 23583651
- SMYD1 (SET and MYND domain containing 1): ExTRI2; PMID 33054971
- SNAI1 (snail family transcriptional repressor 1): ExTRI2; PMID 33833529
- VCAN (versican): ExTRI2; PMID 24064357
- VCL (vinculin): ExTRI2; PMID 10189352
- ZEB1 (zinc finger E-box binding homeobox 1): ExTRI2; PMID 33833529

Regulator: GATA6 (GATA binding protein 6)
